Curated chemical-gene interactions, Comparative Toxicogenomics Database
Organism: organism not stated

Interactions in context:
- the compound binds to and results in increased activity of SIGMAR1 protein (PMID 12736327, 15451042, 16132061)

Compound: igmesine (MeSH C065310)
